Melanin-concentrating hormone receptor 2 (gene MCHR2, UniProt Q969V1, HMDBP13926); also called MCH receptor 2, MCH-R2, MCHR-2, G-protein coupled receptor 145, GPRv17, MCH-2R, MCH2, MCH2R

Organism: Homo sapiens
Specific function: Receptor for melanin-concentrating hormone, coupled to G proteins that activate phosphoinositide hydrolysis.
Domains: 7tm_1 (PF00001)

Associated metabolites
Melanin-concentrating hormone

Pathways
Neuroactive ligand-receptor interaction (map04080)

Gene Ontology
Biological process: neuropeptide signaling pathway; G-protein coupled receptor signaling pathway
Cellular component: integral to plasma membrane; plasma membrane
Molecular function: G-protein coupled peptide receptor activity

References
PMID 14574404, PMID 14702039, PMID 15489334, PMID 15340116, PMID 11355873, PMID 11404457, PMID 11459838, PMID 11274220